Curated chemical-gene interactions, Comparative Toxicogenomics Database
Organism: Rattus norvegicus

Interactions in context:
- [Ascorbic Acid co-treated with the compound] inhibits the reaction [abamectin results in increased expression of ABCB1A mRNA] (PMID 31739238)
- the compound inhibits the reaction [abamectin results in increased expression of ABCB1A mRNA] (PMID 31739238)
- the compound affects the reaction [cypermethrin affects the expression of AGT] (PMID 25816392)
- the compound inhibits the reaction [cypermethrin results in increased expression of ALB] (PMID 25816392)
- [Ascorbic Acid co-treated with the compound] inhibits the reaction [abamectin results in increased expression of CASP3 protein] (PMID 31739238)
- the compound inhibits the reaction [abamectin results in increased expression of CASP3 protein] (PMID 31739238)
- [Ascorbic Acid co-treated with the compound] inhibits the reaction [abamectin results in increased activity of CAT protein] (PMID 31739238)
- the compound affects the reaction [cypermethrin affects the activity of CAT protein] (PMID 25816392)
- the compound inhibits the reaction [abamectin results in increased activity of CAT protein] (PMID 31739238)
- [Ascorbic Acid co-treated with the compound] inhibits the reaction [abamectin results in increased expression of CYP2E1 protein] (PMID 31739238)
- the compound inhibits the reaction [abamectin results in increased expression of CYP2E1 protein] (PMID 31739238)
- the compound inhibits the reaction [cypermethrin results in increased expression of GOT2] (PMID 25816392)
- the compound inhibits the reaction [cypermethrin results in increased expression of GPT] (PMID 25816392)
- the compound affects the reaction [cypermethrin affects the expression of HMOX1] (PMID 25816392)
- the compound affects the reaction [cypermethrin affects the expression of IL6] (PMID 25816392)
- [Ascorbic Acid co-treated with the compound] inhibits the reaction [abamectin results in increased expression of TNF protein] (PMID 31739238)
- the compound affects the reaction [cypermethrin affects the expression of TNF] (PMID 25816392)
- the compound inhibits the reaction [abamectin results in increased expression of TNF protein] (PMID 31739238)

Effects on cell and tissue processes:
- [Ascorbic Acid co-treated with the compound] inhibits the reaction [abamectin results in increased alkaline phosphatase activity], in Serum (PMID 31739238)
- the compound inhibits the reaction [abamectin results in increased alkaline phosphatase activity], in Serum (PMID 31739238)
- [Ascorbic Acid co-treated with the compound] inhibits the reaction [[abamectin affects glutathione metabolic process] which results in decreased abundance of Glutathione], in Liver (PMID 31739238)
- [Ascorbic Acid co-treated with the compound] inhibits the reaction [[abamectin affects glutathione metabolic process] which results in decreased abundance of Glutathione], in Brain (PMID 31739238)
- the compound inhibits the reaction [[abamectin affects glutathione metabolic process] which results in decreased abundance of Glutathione], in Liver (PMID 31739238)
- the compound inhibits the reaction [[abamectin affects glutathione metabolic process] which results in decreased abundance of Glutathione], in Brain (PMID 31739238)
- the compound affects the reaction [cypermethrin affects glutathione transferase activity], in Liver (PMID 25816392)
- the compound affects the reaction [cypermethrin affects glutathione transferase activity], in Kidney (PMID 25816392)
- [Ascorbic Acid co-treated with the compound] inhibits the reaction [abamectin results in increased L-alanine:2-oxoglutarate aminotransferase activity], in Serum (PMID 31739238)
- the compound inhibits the reaction [abamectin results in increased L-alanine:2-oxoglutarate aminotransferase activity], in Serum (PMID 31739238)
- [Ascorbic Acid co-treated with the compound] inhibits the reaction [abamectin results in increased L-aspartate:2-oxoglutarate aminotransferase activity], in Serum (PMID 31739238)
- the compound inhibits the reaction [abamectin results in increased L-aspartate:2-oxoglutarate aminotransferase activity], in Serum (PMID 31739238)
- [Ascorbic Acid co-treated with the compound] inhibits the reaction [[abamectin affects lipid catabolic process] which results in increased abundance of Malondialdehyde], in Liver (PMID 31739238)
- [Ascorbic Acid co-treated with the compound] inhibits the reaction [[abamectin affects lipid catabolic process] which results in increased abundance of Malondialdehyde], in Brain (PMID 31739238)
- the compound inhibits the reaction [[abamectin affects lipid catabolic process] which results in increased abundance of Malondialdehyde], in Liver (PMID 31739238)
- the compound inhibits the reaction [[abamectin affects lipid catabolic process] which results in increased abundance of Malondialdehyde], in Brain (PMID 31739238)
- the compound affects the reaction [cypermethrin affects superoxide dismutase activity], in Kidney (PMID 25816392)
- the compound affects the reaction [cypermethrin affects superoxide dismutase activity], in Liver (PMID 25816392)

Compound: Sesame Oil (MeSH D012715)
